Reaction class: C8x-C8y:*-C1a:C8y+C8y-C8y+C8y; N1a-N1b:*-C5a:C8y-C8y
KEGG reaction class RC03150 (atom-type changes at the reaction centre, the different atoms and the matched atoms)

[Substrate-product pairs]
  3-Amino-4,7-dihydroxycoumarin / Coumermic acid

[Reactions]
  5-[[(4,7-Dihydroxy-2-oxo-2H-1-benzopyran-3-yl)amino]carbonyl]-4-methyl-1H-pyrrole-3-carboxylate + 3-Amino-4,7-dihydroxycoumarin + ATP + 2 S-Adenosyl-L-methionine <=> Coumermic acid + AMP + Diphosphate + 2 S-Adenosyl-L-homocysteine (R06778)

[Pathways]
  Novobiocin biosynthesis (rn00401)

[Orthologs]
  8-demethylnovobiocic acid C8-methyltransferase [EC:2.1.1.284] (K12705)
  8-demethylnovobiocic acid synthase [EC:6.3.1.15] (K12709)
